Gallopamil
Rattus norvegicus, Comparative Toxicogenomics Database, MeSH D005711

Interactions in context:
- Gallopamil inhibits the reaction [Potassium results in increased secretion of CALCA protein] (PMID 18178321)
- Gallopamil inhibits the reaction [Isoproterenol results in increased activity of G6PD protein] (PMID 1978808)
- Gallopamil results in decreased secretion of and results in decreased glycosylation of and results in decreased expression of LHB protein (PMID 3896764)

Effects on cell and tissue processes:
- Gallopamil results in decreased glycosylation, in Pituitary Gland, Cells, Cultured (PMID 3896764)
- Gallopamil inhibits the reaction [Cyclosporine results in increased vasoconstriction], in Kidney, Blood Vessels (PMID 2778718)
